EC 1.14.11.24: 2'-deoxymugineic-acid 2'-dioxygenase

Reaction catalysed:
- 2'-deoxymugineate + 2-oxoglutarate + O2 = mugineate + succinate + CO2
Other names: IDS3
Comments:
- It is also likely that this enzyme can catalyze the hydroxylation of 3-epihydroxy-2'-deoxymugineic acid to form 3-epihydroxymugineic acid.
Class: Oxidoreductases (EC 1.-.-.-) > Acting on paired donors, with incorporation or reduction of molecular oxygen. The oxygen incorporated need not be derived from O2 (EC 1.14.-.-) > With 2-oxoglutarate as one donor, and incorporation of one atom each of oxygen into both donors (EC 1.14.11.-)
Rhea reactions: 2'-deoxymugineate + 2-oxoglutarate + O2 = mugineate + succinate + CO2 (RHEA:12200)
Cofactors recorded on its proteins: Fe(2+) (1), L-ascorbate (1)

Swiss-Prot proteins (1 in 1 organisms):
- Hordeum vulgare (Barley): IDS3 (Q40062)
